Regulon: serC regulon
Organism: Roseovarius nubinhibens ISM
Source: RegPrecise 3
Regulator type: RNA regulatory element
Size: 2 genes in 1 operons
Method: comparative genomics reconstruction; positions are relative to the first gene's start codon
Biological process: Serine biosynthesis
Regulator family: RF00517
Regulog: serC - Rhodobacterales

Regulated operons:
- serC-serA. Element: TCCGCGGGACACCCT... at -53 (score 67.9). Genes: serC (ISM_10531): Phosphoserine aminotransferase (EC 2.6.1.52); serA (ISM_10526): D-3-phosphoglycerate dehydrogenase (EC 1.1.1.95).
